Automatic matches of the figure's words to Homo sapiens gene names (unchecked): MCM4, CCNE2, PCNA, MAP2K3, EGFR, TOPBP1, PML, SOX2, LGR5, CD44, NANOG, FOXH1, SLC7A11, SLC25A1, ETS2, TK1, RHOA, DICER1, SMAD2, PTEN, E2F1, TCF4, E2F4, BRCA1, TOP1, VDR, FOXO1, CXCL12, BTG2, MAFF, KLF17, ATF4, CASP3

Caption: Functional activities of mut‐p53 in cancers. (A) In general, p53 mutations lead to loss of DNA‐binding ability and impairment of the p53 response (loss of function, LOF). (B) A DNE of mut‐p53 over WT p53 occurs through the formation of hetero‐tetramers and supramolecular aggregates with WT p53 [18]. (C) Mut‐p53 GOF activities impact multiple hallmarks of cancer cells, affecting chromatin structure, transcriptional regulation, and miRNA biogenesis; shaping the proteome; and rewiring tumor cell metabolic pathways. The impacts also encompass cytoplasmic functions and cell‐extrinsic effects, namely, effects on the TME and the inflammatory response. Oncogenic GOF of mut‐p53, driving tumor development and dissemination, relies on direct interactions of mut‐p53 with transcription factors (TFs, dark boxes) or cofactors and other protein effectors (orange boxes), altering their enzyme activity to induce cell stemness (blue boxes), or on transcriptional modulation of target genes (light boxes). Data were retrieved from and based on [8, 62, 72]. LOF, loss of function; GOF, gain of function; DNE, dominant negative effect; TF, transcription factor; HIF‐1, hypoxia‐inducible factor‐1; mut‐p53, mutant p53; TME, tumor microenvironment; WT, wild‐type; miRNA, microRNA
Paper: Cell fate regulation governed by p53: Friends or reversible foes in cancer therapy. Bin Song, et al. Cancer Commun (Lond). 2024 Mar;44(3). PMC10958678, F6
Pathway figure: Functional activities of mut‐p53 in cancers
